Relations of Homo sapiens PLA2G5 in HumanCyc, through Pathway Commons
These relations were computed from reaction records, so a cited paper may support only one of the underlying steps.

PLA2G5 catalyses a step that follows the step catalysed by CEPT1 [PMID 10191259]; CHPT1; LPCAT1; LPCAT2; LPCAT3; LPCAT4.
PLA2G5 catalyses a step that precedes the step catalysed by CLC; LGALS13; LPCAT1; LPCAT2; LPCAT3; LPCAT4; LYPLA1; LYPLA2; PLA2G15; PNPLA6.